Pathway figure: Metabolic pathway of Hg(II) and As(V) reduction inferred from the HL18 genome sequence
Paper: Metagenomic Evidence for a Methylocystis Species Capable of Bioremediation of Diverse Heavy Metals. Ling-Dong Shi, et al. Front Microbiol. 2018;9:3297. PMC6333641, F5

Caption: Metabolic pathway of Hg(II) and As(V) reduction inferred from the HL18 genome sequence. OM, outer membrane; IM, inner membrane; MerA, mercuric reductase; MerT, mercuric transport protein MerT; MerC, mercuric transport protein MerC; MerP, mercuric transport protein periplasmic component; Pit, phosphate transporter; ArsC, arsenate reductase; ArsB, arsenic efflux pump protein.
